Curated chemical-gene interactions, Comparative Toxicogenomics Database
Organism: Oncorhynchus mykiss

Interactions in context:
- ALB protein inhibits the reaction [the compound results in decreased abundance of Glutathione] (PMID 16327069)

Compound: Mercuric Chloride (MeSH D008627)
